Organism: Pseudomonas aeruginosa PAO1
Location: Outer Membrane
General function: transport
Specific function: porin activity

Gene Ontology
Component: integral component of membrane
Function: porin activity
Process: transport

Protein: probable porin (PA2420); also called opdJ